Reaction: C14:0--phospho-alpha-Kdo-(2->6)-lipid IVA (Vibrio cholerae serogroup O1 El Tor) + a (3R)-3-hydroxydodecanoyl-[acp] = phospho-alpha-Kdo-lipid A (Vibrio cholerae serogroup O1 El Tor) + a soluble [acyl-carrier protein]
Mass and charge balanced.
Compounds:
- C14:0--phospho-alpha-Kdo-(2->6)-lipid IVA (Vibrio cholerae serogroup O1 El Tor) (MNXM1560211; metacycM:CPD2G6Z-7), C86H154N2O34P3, charge -7, SMILES CCCCCCCCCCCCCC(=O)O[C@H](CCCCCCCCCCC)CC(=O)N[C@H]1[C@H](OC[C@H]2O[C@H](OP(=O)([O-])[O-])[C@H](NC(=O)C[C@H](O)CCCCCCCCCCC)[C@@H](OC(=O)C[C@H](O)CCCCCCCCC)[C@@H]2O)O[C@H](CO[C@]2(C(=O)[O-])C[C@@H](OP(=O)([O-])[O-])[C@@H](O)[C@@H]([C@H](O)CO)O2)[C@@H](OP(=O)([O-])[O-])[C@@H]1OC(=O)C[C@H](O)CCCCCCCCC
- a (3R)-3-hydroxydodecanoyl-[acp] (MNXM1562637; metacycM:3R-Hydroxydodecanoyl-ACP), C26H47N3O10PS*2, charge -1, SMILES [*]N[C@@H](COP(=O)([O-])OCC(C)(C)[C@@H](O)C(=O)NCCC(=O)NCCSC(=O)C[C@H](O)CCCCCCCCC)C([*])=O
- phospho-alpha-Kdo-lipid A (Vibrio cholerae serogroup O1 El Tor) (MNXM1560212; metacycM:CPD2G6Z-8), C98H176N2O36P3, charge -7, SMILES CCCCCCCCCCCCCC(=O)O[C@H](CCCCCCCCCCC)CC(=O)N[C@H]1[C@H](OC[C@H]2O[C@H](OP(=O)([O-])[O-])[C@H](NC(=O)C[C@H](O)CCCCCCCCCCC)[C@@H](OC(=O)C[C@H](O)CCCCCCCCC)[C@@H]2O)O[C@H](CO[C@]2(C(=O)[O-])C[C@@H](OP(=O)([O-])[O-])[C@@H](O)[C@@H]([C@H](O)CO)O2)[C@@H](OP(=O)([O-])[O-])[C@@H]1OC(=O)C[C@@H](CCCCCCCCC)OC(=O)C[C@H](O)CCCCCCCCC
- a soluble [acyl-carrier protein] (MNXM740695; metacycM:ACP), C14H25N3O8PS*2, charge -1, SMILES [*]N[C@@H](COP(=O)([O-])OCC(C)(C)[C@@H](O)C(=O)NCCC(=O)NCCS)C([*])=O

The same reaction in each source database:
- MetaCyc: a (3R)-3-hydroxydodecanoyl-[acp] + C14:0--phospho-alpha-Kdo-(2->6)-lipid IVA (Vibrio cholerae serogroup O1 El Tor) => phospho-alpha-Kdo-lipid A (Vibrio cholerae serogroup O1 El Tor) + a soluble [acyl-carrier protein]

Names: acyl-Kdo2-lipid IVA acyltransferase
EC numbers: 2.3.1.243 (acyl-Kdo2-lipid IVA acyltransferase)
Source identifiers: MetaCyc RXN2G6Z-5
MetaNetX MNXR200656
